astaxanthin biosynthesis (flowering plants) (part 1 of 2)

Organisms with evidence: Adonis aestivalis, Adonis aestivalis
Source: PlantCyc 17.0

Identifier: PWY-7636
Pathway class: C40 Carotenoid Biosynthesis
Linked pathways: β-carotene -> β-carotene biosynthesis
Expected taxonomic range: Adonideae
References: PMID 21263199, 14445279, 3524619, 8660397, 24402174, 22418926, 12549764, 15479561, 10740262, 21046372, 12898396, 18992217, 21398427, 16957020, 15659105, 21862704

Summary:
The ketocarotinoid 3S,3'S-astaxanthin has been found in bacteria, fungi and a number of unicellular algae where its biosynthesis in the various organisms has been characterized to some extend (see astaxanthin biosynthesis (bacteria, fungi, algae)). Astaxanthin and 3S,3'S-astaxanthin mono- and diester have also been discovered in plants but so far only in the flower petals of a few species of the genus Adonis such as Adonis aestivalis [PMID 21263199] and Adonis annua [PMID 14445279]. This ketocarotenoid had also been reported as an autumn carotenoid present in Metasequoia glyptostroboides but later studies could not confirm the findings. The pigment 3S,3'S-astaxanthin and some other signature ketocarotinoids such as adonirubin accumulate in the petals and provide the blood red color of flowers in those Adonis species. Astaxanthin is an sought-after additive to feed fish and crustaceans bred in captivity which is imperative for attaining their natural coloration, and in poultry feed (summarized in ) as well as a neutraceutical for the benefits of humans [PMID 3524619, 8660397, 10740262, 24402174]. Moreover, 3S,3'S-astaxanthin has become an candidate for cardiovascular therapies, shown potential in cancer chemoprevention [PMID 22418926, 12549764] and has promise as an ant-inflammatory and antioxidant agent which may also be able to modulate gene activities [PMID 15479561]. For that reasons the elucidation of the biosynthesis of 3S,3'S-astaxanthin is not only an research project for academics but also reflects strong economic interests. Although the synthesis of 3S,3'S-astaxanthin in the lab has long been achieved and is the currently cheapest way to produce this ketocarotinoid, there is strong interest in producing 3S,3'S-astaxanthin biosynthetically in order to meet the high level of demand. The most promising candidates for that venture is currently the green algae Haematococcus pluvialis [PMID 10740262] and the red yeast Xanthophyllomyces dendrorhous (also known as Phaffia rhodozyma) [PMID 21046372, 12898396] (see astaxanthin biosynthesis (bacteria, fungi, algae)), but attempts have also been made to include higher plants [PMID 16957020, 18992217, 21398427]. However, in order to successfully establish a profitable 3S,3'S-astaxanthin-targeted biosynthesis, the complete biosynthetic sequence, catalyzing enzymes and the pathway's regulation and interconnectivity must first be elucidated. It appears that the biosynthetic order, ancestry of involved enzymes, reaction catalysis and respective enzymatic nomenclature of the 3S,3'S-astaxanthin biosynthesis in Adonis differs significantly from the ones observed in bacteria, fungi and green algae (see astaxanthin biosynthesis (bacteria, fungi, algae)). The key reaction in the astaxanthin biosynthesis (flowering plants) is the successive 4- and 4'-hydroxylation of the two β-rings of all-trans-β-carotene yielding isocryptoxanthin and isozeaxanthin, respectively. This reaction is catalyzed by two carotenoid β-ring 4-dehydrogenases encoded by cbdf1 and 2 which also catalyze the subsequent 3,4-desaturation of the β-rings producing the ketocarotenoid pathway intermediates 3,4-didehydroisozeaxanthin and 3,4,3',4'-tetradehydroisozeaxanthin [PMID 15659105] (see also canthaxanthin biosynthesis). The latter is substrate for the carotenoid 4-hydroxy-β-ring 4-dehydrogenases ketonizing the 4-hydroxyl groups encoded by hbdf1 and 2 forming β,β-carotene-4-one and subsequently canthaxanthin [PMID 21862704]. Interestingly, the final step(s) of the pathway, i.e. the 3- and 3'-hydroxylation of the β-rings is carried out by the same enzyme(s) that catalyzed the initial reaction of the pathway, i.e. the carotenoid β-ring 4-dehydrogenases encoded by cbdf1 and 2 forming the final product of the pathway 3S,3'S-astaxanthin via adonirubin [PMID 21862704]. In contrary to the 3S,3'S-astaxanthin biosynthesis in bacteria, cyanobacteria, fungi and green algae the corresponding pathway in Adonis appears to be linear along the reaction chain of symmetric 4 (4')-hydroxylation, 3,4 (3',4')-desaturation, 4 (4')-ketolation and 3 (3')-hydroxylation [PMID 15659105, 21862704].

Reactions in order (part 1 of 2):
1. β-carotene + dioxygen + a reduced two electron carrier => isocryptoxanthin + H2O + an oxidized electron carrier (RXN-16413)
   enzyme: β-carotene 4-hydroxylase [Adonis aestivalis], encoded by cbfd2; evidence: PMID 15659105, 21862704. Note: The enzymatic activity of a carotenoid β-ring 4-hydroxylase and β-ring 3-4 desaturase subsequently designated as carotenoid β-ring 4-dehydrogenase (CBFD) was identified in Adonis aestivalis using a visual detection screen: a β-carotene-accumulating E. coli strain was transformed with an Adonis aestivalis flower cDNA library. Orange colored colonies were selected and characterized with regard to their putative ability to form ketocarotenoids. The cDNA's of two encoding genes (cbfd1 and 2 - previously referred to as Keto 1 and 2) were isolated and used in transformed β-carotene producing E. coli strains. It could be shown that both cbfd 1 and 2 exhibited neither 4-ketolase nor 3-hydroxylase activity but a twofold 4-hydroxylase and 3,4-desaturase activity instead. The dual enzymatic activity of cbfd2 results in the formation of 3,4,3',4'-tetradehydroisozeaxanthin via the successive 4- and 4'-hydroxylation of all-trans-β-carotene yielding isocryptoxanthin and isozeaxanthin and the subsequent 3,4-desaturation producing 3,4-didehydroisozeaxanthin and 3,4,3',4'-tetradehydroisozeaxanthin, respectively. Further studies revealed that the carotenoid β-ring 4-dehydrogenase(s) encoded by cbfd1 and cbfd2 catalyzed yet another step in the astaxanthin biosynthesis (flowering plants), i.e. the 3- and 3'-hydroxylation of the β-rings, resulting in the formation of 3S,3'S-astaxanthin via adonirubin. It could be demonstrated that this enzymatic activity was only displayed on the ketonized 4- and 4'-groups, i.e. canthaxanthin and adonirubin.
   enzyme: β-carotene 4-hydroxylase [Adonis aestivalis], encoded by Keto1; evidence: PMID 15659105. Note: The Adonis aestivalis gene Keto1 was isolated using a visual detection screen: a β-carotene-accumulating E. colistrain was transformed with an A. aestivalis flower cDNA library; colonies displaying an orange color, as opposed to a yellow coloration, were selected on the basis of their putative ability to form ketocarotenoids. Sequence similarity analysis of Adonis Keto1 matched the gene product to plant β-carotene 3-hydroxylases such as β-zeacarotene hydroxylase [multifunctional], rather than β-carotene 4-ketolases. That being said, when the enzyme was introduced into β-carotene-E. coli strains, the enzyme did not display either 4-ketolase or 3-hydroxylase activity. Instead, it was shown to lead to the production of a variety of compounds indicating that this enzyme most likely has 4-hydroxylase and 3,4-desaturase activities. Using this assay method, the major products obtained from β-carotene were neither echinenone nor canthaxanthin. Instead a variety of 3,4-didehydro- and 4-hydroxy-β-ring intermediates were detected. None of these compounds have been detected in the flowers of Adonis (or any other plants) leading the authors of this study to speculate that the bacterial system might provide a suboptimal proxy system for the events occurring in Adonis chromoplasts. They postulated that these intermediates might be the result of an aberrant or premature release from the Adonis enzymes and might, under normal in vivo conditions be short-lived intermediates. The dual enzymatic activity of Keto1 is thought to result in the formation of enol tautomers which would spontaneously tautomerize to their keto form as is shown in the canthaxanthin biosynthesis pathway. In vivo studies of the enzyme will finally determine whether the activities demonstrated in E. coli are also valid in vitro.
2. isocryptoxanthin + dioxygen + a reduced ferredoxin [iron-sulfur] cluster + H+ => isozeaxanthin + H2O + an oxidized ferredoxin [iron-sulfur] cluster (EC 1.14.15; RXN-16414)
   enzyme: isocryptoxanthin 4'-hydroxylase [Adonis aestivalis], encoded by cbfd2; evidence: PMID 15659105, 21862704. Note: The enzymatic activity of a carotenoid β-ring 4-hydroxylase and β-ring 3-4 desaturase subsequently designated as carotenoid β-ring 4-dehydrogenase (CBFD) was identified in Adonis aestivalis using a visual detection screen: a β-carotene-accumulating E. coli strain was transformed with an Adonis aestivalis flower cDNA library. Orange colored colonies were selected and characterized with regard to their putative ability to form ketocarotenoids. The cDNA's of two encoding genes (cbfd1 and 2 - previously referred to as Keto 1 and 2) were isolated and used in transformed β-carotene producing E. coli strains. It could be shown that both cbfd 1 and 2 exhibited neither 4-ketolase nor 3-hydroxylase activity but a twofold 4-hydroxylase and 3,4-desaturase activity instead. The dual enzymatic activity of cbfd2 results in the formation of 3,4,3',4'-tetradehydroisozeaxanthin via the successive 4- and 4'-hydroxylation of all-trans-β-carotene yielding isocryptoxanthin and isozeaxanthin and the subsequent 3,4-desaturation producing 3,4-didehydroisozeaxanthin and 3,4,3',4'-tetradehydroisozeaxanthin, respectively. Further studies revealed that the carotenoid β-ring 4-dehydrogenase(s) encoded by cbfd1 and cbfd2 catalyzed yet another step in the astaxanthin biosynthesis (flowering plants), i.e. the 3- and 3'-hydroxylation of the β-rings, resulting in the formation of 3S,3'S-astaxanthin via adonirubin. It could be demonstrated that this enzymatic activity was only displayed on the ketonized 4- and 4'-groups, i.e. canthaxanthin and adonirubin.
   enzyme: isocryptoxanthin 4'-hydroxylase [Adonis aestivalis], encoded by Keto1; evidence: PMID 15659105. Note: The Adonis aestivalis gene Keto1 was isolated using a visual detection screen: a β-carotene-accumulating E. colistrain was transformed with an A. aestivalis flower cDNA library; colonies displaying an orange color, as opposed to a yellow coloration, were selected on the basis of their putative ability to form ketocarotenoids. Sequence similarity analysis of Adonis Keto1 matched the gene product to plant β-carotene 3-hydroxylases such as β-zeacarotene hydroxylase [multifunctional], rather than β-carotene 4-ketolases. That being said, when the enzyme was introduced into β-carotene-E. coli strains, the enzyme did not display either 4-ketolase or 3-hydroxylase activity. Instead, it was shown to lead to the production of a variety of compounds indicating that this enzyme most likely has 4-hydroxylase and 3,4-desaturase activities. Using this assay method, the major products obtained from β-carotene were neither echinenone nor canthaxanthin. Instead a variety of 3,4-didehydro- and 4-hydroxy-β-ring intermediates were detected. None of these compounds have been detected in the flowers of Adonis (or any other plants) leading the authors of this study to speculate that the bacterial system might provide a suboptimal proxy system for the events occurring in Adonis chromoplasts. They postulated that these intermediates might be the result of an aberrant or premature release from the Adonis enzymes and might, under normal in vivo conditions be short-lived intermediates. The dual enzymatic activity of Keto1 is thought to result in the formation of enol tautomers which would spontaneously tautomerize to their keto form as is shown in the canthaxanthin biosynthesis pathway. In vivo studies of the enzyme will finally determine whether the activities demonstrated in E. coli are also valid in vitro.
3. isozeaxanthin + an oxidized electron carrier => 3,4-didehydroisozeaxanthin + a reduced two electron carrier (EC 1.3.99; RXN-16411)
   enzyme: isozeaxanthin 3,4-desaturase [Adonis aestivalis], encoded by cbfd2; evidence: PMID 15659105, 21862704. Note: The enzymatic activity of a carotenoid β-ring 4-hydroxylase and β-ring 3-4 desaturase subsequently designated as carotenoid β-ring 4-dehydrogenase (CBFD) was identified in Adonis aestivalis using a visual detection screen: a β-carotene-accumulating E. coli strain was transformed with an Adonis aestivalis flower cDNA library. Orange colored colonies were selected and characterized with regard to their putative ability to form ketocarotenoids. The cDNA's of two encoding genes (cbfd1 and 2 - previously referred to as Keto 1 and 2) were isolated and used in transformed β-carotene producing E. coli strains. It could be shown that both cbfd 1 and 2 exhibited neither 4-ketolase nor 3-hydroxylase activity but a twofold 4-hydroxylase and 3,4-desaturase activity instead. The dual enzymatic activity of cbfd2 results in the formation of 3,4,3',4'-tetradehydroisozeaxanthin via the successive 4- and 4'-hydroxylation of all-trans-β-carotene yielding isocryptoxanthin and isozeaxanthin and the subsequent 3,4-desaturation producing 3,4-didehydroisozeaxanthin and 3,4,3',4'-tetradehydroisozeaxanthin, respectively. Further studies revealed that the carotenoid β-ring 4-dehydrogenase(s) encoded by cbfd1 and cbfd2 catalyzed yet another step in the astaxanthin biosynthesis (flowering plants), i.e. the 3- and 3'-hydroxylation of the β-rings, resulting in the formation of 3S,3'S-astaxanthin via adonirubin. It could be demonstrated that this enzymatic activity was only displayed on the ketonized 4- and 4'-groups, i.e. canthaxanthin and adonirubin.
   enzyme: isozeaxanthin 3,4-desaturase [Adonis aestivalis], encoded by Keto1; evidence: PMID 15659105. Note: The Adonis aestivalis gene Keto1 was isolated using a visual detection screen: a β-carotene-accumulating E. colistrain was transformed with an A. aestivalis flower cDNA library; colonies displaying an orange color, as opposed to a yellow coloration, were selected on the basis of their putative ability to form ketocarotenoids. Sequence similarity analysis of Adonis Keto1 matched the gene product to plant β-carotene 3-hydroxylases such as β-zeacarotene hydroxylase [multifunctional], rather than β-carotene 4-ketolases. That being said, when the enzyme was introduced into β-carotene-E. coli strains, the enzyme did not display either 4-ketolase or 3-hydroxylase activity. Instead, it was shown to lead to the production of a variety of compounds indicating that this enzyme most likely has 4-hydroxylase and 3,4-desaturase activities. Using this assay method, the major products obtained from β-carotene were neither echinenone nor canthaxanthin. Instead a variety of 3,4-didehydro- and 4-hydroxy-β-ring intermediates were detected. None of these compounds have been detected in the flowers of Adonis (or any other plants) leading the authors of this study to speculate that the bacterial system might provide a suboptimal proxy system for the events occurring in Adonis chromoplasts. They postulated that these intermediates might be the result of an aberrant or premature release from the Adonis enzymes and might, under normal in vivo conditions be short-lived intermediates. The dual enzymatic activity of Keto1 is thought to result in the formation of enol tautomers which would spontaneously tautomerize to their keto form as is shown in the canthaxanthin biosynthesis pathway. In vivo studies of the enzyme will finally determine whether the activities demonstrated in E. coli are also valid in vitro.
4. 3,4-didehydroisozeaxanthin + an oxidized electron carrier => 3,4,3',4'-tetradehydroisozeaxanthin + a reduced two electron carrier (EC 1.3.99; RXN-16412)
   enzyme: 3,4-didehydroisozeaxanthin 3',4'-desaturase [Adonis aestivalis], encoded by cbfd2; evidence: PMID 15659105, 21862704. Note: The enzymatic activity of a carotenoid β-ring 4-hydroxylase and β-ring 3-4 desaturase subsequently designated as carotenoid β-ring 4-dehydrogenase (CBFD) was identified in Adonis aestivalis using a visual detection screen: a β-carotene-accumulating E. coli strain was transformed with an Adonis aestivalis flower cDNA library. Orange colored colonies were selected and characterized with regard to their putative ability to form ketocarotenoids. The cDNA's of two encoding genes (cbfd1 and 2 - previously referred to as Keto 1 and 2) were isolated and used in transformed β-carotene producing E. coli strains. It could be shown that both cbfd 1 and 2 exhibited neither 4-ketolase nor 3-hydroxylase activity but a twofold 4-hydroxylase and 3,4-desaturase activity instead. The dual enzymatic activity of cbfd2 results in the formation of 3,4,3',4'-tetradehydroisozeaxanthin via the successive 4- and 4'-hydroxylation of all-trans-β-carotene yielding isocryptoxanthin and isozeaxanthin and the subsequent 3,4-desaturation producing 3,4-didehydroisozeaxanthin and 3,4,3',4'-tetradehydroisozeaxanthin, respectively. Further studies revealed that the carotenoid β-ring 4-dehydrogenase(s) encoded by cbfd1 and cbfd2 catalyzed yet another step in the astaxanthin biosynthesis (flowering plants), i.e. the 3- and 3'-hydroxylation of the β-rings, resulting in the formation of 3S,3'S-astaxanthin via adonirubin. It could be demonstrated that this enzymatic activity was only displayed on the ketonized 4- and 4'-groups, i.e. canthaxanthin and adonirubin.
   enzyme: 3,4-didehydroisozeaxanthin 3',4'-desaturase [Adonis aestivalis], encoded by Keto1; evidence: PMID 15659105. Note: The Adonis aestivalis gene Keto1 was isolated using a visual detection screen: a β-carotene-accumulating E. colistrain was transformed with an A. aestivalis flower cDNA library; colonies displaying an orange color, as opposed to a yellow coloration, were selected on the basis of their putative ability to form ketocarotenoids. Sequence similarity analysis of Adonis Keto1 matched the gene product to plant β-carotene 3-hydroxylases such as β-zeacarotene hydroxylase [multifunctional], rather than β-carotene 4-ketolases. That being said, when the enzyme was introduced into β-carotene-E. coli strains, the enzyme did not display either 4-ketolase or 3-hydroxylase activity. Instead, it was shown to lead to the production of a variety of compounds indicating that this enzyme most likely has 4-hydroxylase and 3,4-desaturase activities. Using this assay method, the major products obtained from β-carotene were neither echinenone nor canthaxanthin. Instead a variety of 3,4-didehydro- and 4-hydroxy-β-ring intermediates were detected. None of these compounds have been detected in the flowers of Adonis (or any other plants) leading the authors of this study to speculate that the bacterial system might provide a suboptimal proxy system for the events occurring in Adonis chromoplasts. They postulated that these intermediates might be the result of an aberrant or premature release from the Adonis enzymes and might, under normal in vivo conditions be short-lived intermediates. The dual enzymatic activity of Keto1 is thought to result in the formation of enol tautomers which would spontaneously tautomerize to their keto form as is shown in the canthaxanthin biosynthesis pathway. In vivo studies of the enzyme will finally determine whether the activities demonstrated in E. coli are also valid in vitro.
5. 3,4,3',4'-tetradehydroisozeaxanthin + a reduced two electron carrier => 4'-hydroxyechinenone + an oxidized electron carrier (EC 1.1.99; RXN-16409)
   enzyme: 3,4,3',4'-tetradehydroisozeaxanthin dehydrogenase [Adonis aestivalis], encoded by hbfd1; evidence: PMID 15659105, 21862704. Note: The enzymatic activity to ketonize the 4-hydroxyl group of the carotenoid β-ring subsequently designated as carotenoid 4-hydroxy-beta-ring 4-dehydrogenase (HBFD) was identified in Adonis aestivalis using a visual detection screen: a β-carotene-accumulating E. coli strain was transformed with an Adonis aestivalis flower cDNA library. Dark orange colored colonies were selected and characterized with regard to their putative ability to form the ketocarotenoid 3S,3'S-astaxanthin. The cDNA's of two encoding genes (hbfd1 and 2) were isolated and used in transformed E. coli strains able to produce canthaxanthin. It could be shown that hbfd1 exhibited the enzymatic activity of successively ketonizing the activated 4- and 4'-hydroxyl groups of the respective carotenoid β-rings of 3,4,3',4'-tetradehydroisozeaxanthin and β,β-carotene-4-one yielding the corresponding β,β-carotene-4-one and canthaxanthin. This activity was formerly believed to be a spontaneous enol-keto tautomerization with favoring the keto-form in the equilibrium. It could be demonstrated that the ketonized 4- and 4'-groups were the prerequisite for the final step of the pathway, the 3- and 3'-hydroxylation of the carotenoin β-rings yielding eventually adonirubin, where the catalyzing enzymes encoded by cbfd1 and 2 only accepted the ketonized carotenoid β-rings as substrate.
   enzyme: 3,4,3',4'-tetradehydroisozeaxanthin dehydrogenase [Adonis aestivalis], encoded by hbfd2; evidence: PMID 15659105, 21862704. Note: The enzymatic activity to ketonize the 4-hydroxyl group of the carotenoid β-ring subsequently designated as carotenoid 4-hydroxy-beta-ring 4-dehydrogenase (HBFD) was identified in Adonis aestivalis using a visual detection screen: a β-carotene-accumulating E. coli strain was transformed with an Adonis aestivalis flower cDNA library. Dark orange colored colonies were selected and characterized with regard to their putative ability to form the ketocarotenoid 3S,3'S-astaxanthin. The cDNA's of two encoding genes (hbfd1 and 2) were isolated and used in transformed E. coli strains able to produce canthaxanthin. It could be shown that hbfd2 exhibited the enzymatic activity of successively ketonizing the activated 4- and 4'-hydroxyl groups of the respective carotenoid β-rings of 3,4,3',4'-tetradehydroisozeaxanthin and β,β-carotene-4-one yielding the corresponding β,β-carotene-4-one and canthaxanthin. This activity was formerly believed to be a spontaneous enol-keto tautomerization with favoring the keto-form in the equilibrium. It could be demonstrated that the ketonized 4- and 4'-groups were the prerequisite for the final step of the pathway, the 3- and 3'-hydroxylation of the carotenoid β-rings yielding eventually adonirubin, where the catalyzing enzymes encoded by cbfd1 and 2 only accepted the ketonized carotenoid β-rings as substrate.
